Dichlorvos
Abramis brama, Comparative Toxicogenomics Database, MeSH D004006

Dichlorvos results in decreased activity of protein:
- ACHE, BCHE (PMID 11246494)

Interactions in context:
- Trimedoxime inhibits the reaction [Dichlorvos results in decreased activity of ACHE protein] (PMID 1363306)
